MNXR110762: Unspecific Monooxygenase

Reaction: (5Z,8Z,11Z,14Z)-eicosatetraenoate + H(+) + O2 + NADPH = NADP(+) + 5,6-epoxy-(8Z,11Z,14Z)-eicosatrienoate + H2O
Mass and charge balanced.
EC numbers: 1.14.14.-; 1.14.14.1 (unspecific monooxygenase)

The same reaction in each source database:
- BiGG HMR_0942 (Unspecific Monooxygenase): H2O H2O + Nicotinamide adenine dinucleotide phosphate + 5,6-EET = H+ + Nicotinamide adenine dinucleotide phosphate - reduced + O2 O2 + Arachidonic acid
- KEGG R07052: Arachidonate + Oxygen + NADPH + H+ <=> 5,6-EET + NADP+ + H2O
- ModelSEED rxn04858 (R07052): NADPH + O2 + H+ + Arachidonate = H2O + NADP + 5,6-EET
- VMH HMR_0942: O2 + h + Nicotinamide adenine dinucleotide phosphate - reduced + arachidonate => Water + Nicotinamide adenine dinucleotide phosphate + 5,6-EET
